# CAMK2D
Organism: Homo sapiens

Complexes listed under this subunit:
1. CAMK2D x2 [PDB; PDB:6ayw, PDB:2w2c, PDB:9blh, PDB:5vlo, PDB:2vn9]
2. calcium- and calmodulin-dependent protein kinase complex: CAMK2G, CAMK2D, CAMK1D, CAMK1G [Compleat; PMID 11264466]